Largest connected subgraph resulting from combined query on four pathways involved in carbohydrate metabolism: glycolysis/gluconeogenesis (red); pyruvate metabolism (yellow); TCA cycle (green); and the glyoxylate cycle (pink)
Estimating genomic coexpression networks using first-order conditional independence. Paul M Magwene, et al. Genome Biol. 2004;5(12):R100-R100. PMC545795, F3

Largest connected subgraph resulting from combined query on four pathways involved in carbohydrate metabolism: glycolysis/gluconeogenesis (red); pyruvate metabolism (yellow); TCA cycle (green); and the glyoxylate cycle (pink). Genes encoding proteins involved in more than one pathway are highlighted with multiple colors. Uncolored vertices represent non-pathway genes that were recovered in the combined pathway query. See text for further details.

Possible Homo sapiens genes, matched automatically to the figure's text: PGK1, ENO2, ACD, GAD1, CIT, PGM2, PIR
